Possible Homo sapiens genes, matched automatically to the figure's text: UPP1, COL14A1, UXS1, GAL, CTSH, GMDS

Caption: Colanic acid genes and the CA biosynthetic pathway. (A) Genes of the CA operon. The promoter region contains a binding sequence that induces gene expression when occupied by the RcsAB heterodimer. (B) Selected substrates and enzymes in the CA biosynthesis and transport pathway (, , ). (Adapted from reference with permission of the publisher.) Enzymes are devoted to precursor synthesis (CpsG, CpsG, Gmd, WcaG, and WcaH) or to CA assembly and transport (WcaJ, WcaA, WcaC, WcaE, WcaI, WcaL, WcaB, WcaF, WzxC, WcaD, Wzc, Wzb, and Wza). Undecaprenyl pyrophosphate synthase (UppS) catalyzes the condensation reaction of isopentenyl diphosphate and farnesyl diphosphate to generate undecaprenyl pyrophosphate (Und-PP). Undecaprenyl pyrophosphate phosphatase (UppP) converts Und-PP to undecaprenyl phosphate (Und-P). WcaJ, a glycosyl transferase, initiates the first dedicated step of CA assembly by adding glucose-1-phosphate from UDP-glucose (UDP-Glu) to Und-P, generating Und-PP-Glu. Additional sugar residues are added stepwise to Und-PP-Glu: GDP-fucose (GDP-Fuc), UDP-galactose (UDP-Gal), and UDP-glucaronic acid (UDP-GlcA). WzxC, a polysaccharide transporter, flips the lipid-linked CA repeat unit to the periplasmic face of the inner membrane (IM). WcaD polymerizes the repeat units to create CA polymers, and the Wzc-Wza complex transports mature CA through the outer membrane (OM) and out of the cell. OAc, O-acetyl; PG, peptidoglycan; Pyr, pyruvate.
Paper: Colanic Acid Intermediates Prevent De Novo Shape Recovery of Escherichia coli Spheroplasts, Calling into Question Biological Roles Previously Attributed to Colanic Acid. Dev K. Ranjit, et al. J Bacteriol. 2016 Apr 15;198(8):1230-1240. PMC4859594, F2
Pathway figure: Colanic acid genes and the CA biosynthetic pathway
